PHLPP2 (PH domain and leucine rich repeat protein phosphatase 2)
Homo sapiens, DEPOD

Protein substrates and sites (7):
- AKT3 (AKT serine/threonine kinase 3): Ser-472 HFPQFsYSASG (in vitro and in vivo); PMID 17386267, 19261608
- PRKCB (protein kinase C beta): Ser-660 in Isoform Beta-II EFEGFsFVNSE (in vitro and in vivo); PMID 18162466
- AKT2 (AKT serine/threonine kinase 2): Ser-474 HFPQFsYSASI (in vitro and in vivo); PMID 17386267, 19261608
- STK4 (serine/threonine kinase 4): Thr-387 KRRDEtMQPAK (in vitro and in vivo); PMID 20513427
- RPS6KB1 (ribosomal protein S6 kinase B1): Thr-252, Thr-412 GTVTHtFCGTI, VFLGFtYVAPS (in vitro); PMID 21986499
- AKT1 (AKT serine/threonine kinase 1): Ser-473 HFPQFsYSASG (in vitro and in vivo); PMID 17386267, 19261608
- PRKCA (protein kinase C alpha): Ser-657 DFEGFsYVNPQ (in vitro and in vivo); PMID 18162466
